MNXR110727: (1S,2R)-naphthalene 1,2-oxide hydrolase

Reaction: 1,2-dihydronaphthalene-1,2-diol = (1S,2R)-naphthalene 1,2-oxide + H2O
Mass and charge balanced.
Compounds:
- 1,2-dihydronaphthalene-1,2-diol (MNXM114239; chebi:28516), C10H10O2, charge 0, SMILES OC1C=CC2=CC=CC=C2C1O
- (1S,2R)-naphthalene 1,2-oxide (MNXM2885; chebi:34001), C10H8O, charge 0, SMILES C1=CC=C2C(=C1)C=C[C@H]1O[C@@H]21
- H2O (WATER; mnx:WATER), H2O, charge 0, SMILES [H]O[H]
EC numbers: 3.3.2.9 (microsomal epoxide hydrolase)

The same reaction in each source database:
- KEGG R07014 ((1S,2R)-naphthalene 1,2-oxide hydrolase): (1S,2R)-Naphthalene 1,2-oxide + H2O <=> 1,2-Dihydronaphthalene-1,2-diol
- ModelSEED rxn04821 ((1S,2R)-naphthalene 1,2-oxide hydrolase; R07014): H2O + (1S,2R)-Naphthalene epoxide = 1,2-Dihydronaphthalene-1,2-diol
- ModelSEED rxn32737 ((1S,2R)-naphthalene 1,2-oxide hydrolase; rxn925_v): H2O + (1S,2R)-Naphthalene epoxide = 1,2-Dihydronaphthalene-1,2-diol
- VMH HMR_7014: Water + (1S,2R)-Naphthalene 1,2-Oxide => 1,2-Dihydronaphthalene-1,2-Diol
